Network: IAV NP to PKR-eIF2alpha signaling pathway
KEGG network element N00726, Homo sapiens
Type: Pathogen

Definition:
NP -| DNAJB1 -| DNAJC3 -| EIF2AK2

Steps:
(1) NP inhibits DNAJB1.
(2) DNAJB1 inhibits DNAJC3.
(3) DNAJC3 inhibits EIF2AK2.

Perturbants:
- K19391 (NP)  NP; Influenza A virus nucleoprotein

Genes:
- DNAJB1; DnaJ heat shock protein family (Hsp40) member B1 (GeneID 3337)
- DNAJC3; DnaJ heat shock protein family (Hsp40) member C3 (GeneID 5611)
- EIF2AK2; eukaryotic translation initiation factor 2 alpha kinase 2 (GeneID 5610)

Network maps:
- Influenza A virus (IAV) (nt06170)

Pathways:
- Influenza A (hsa05164)

Diseases:
- Influenza (H00398)

References:
- Sharma K et al. Influenza A virus nucleoprotein exploits Hsp40 to inhibit PKR activation. PLoS One 6:e20215 (2011) PMID:21698289
